Organism: Homo sapiens
Category: Metabolite Pathway / Drug Action

Description:
Practolol (also known as Eraldin or Dalzic) is a beta blocker (non-selective) that are used for treat high blood pressure or chest pain. Practolol bind to beta1-adrenergic receptors in heart and vascular smooth muscle to block the binding of other adrenergic neurotransmitters such as norepinephrine, which lead to decreased blood pressure, heart rate and cardiac output. Practolol can also bind beta-2 adrenergic receptors in juxtaglomerular apparatus and bronchiole smooth muscle. In juxtaglomerular apparatus, practolol can prevent the production of aldosterone and angiotensin II by inhibiting renin production, which lead to prevention of water retention and vasoconstriction. In bronchiole smooth muscle, binding of practolol to beta-2 adrenergic receptors can also prevent vasoconstriction.

Reactions:
1. Transport: 3 Sodium [Extracellular Space] + Calcium [Cytosol] => Calcium [Extracellular Space] + 3 Sodium [Cytosol]; transporter: Sodium/calcium exchanger 1 (SLC8A1)
2. Transport: Potassium [Cytosol] => Potassium [Extracellular Space]; transporter: Potassium channel subfamily K member 1 (KCNK1), ATP-sensitive inward rectifier potassium channel (IKATP) (KCNJ8, ABCC8, KCNJ11, ABCC9), Voltage-gated rapid delayed rectifying potassium channel (IKr) (KCNE2, KCNH2, ALG10B), Inward rectifier potassium channel (IK1) (KCNJ2, KCNJ4), Voltage-gated slow delayed rectifying potassium channel (IK5) (KCNQ1, KCNE1), Voltage-gated ultra rapid delayed rectifying potassium channel (DLG1, KCNA5), Voltage-gated rapidly activating transient outward delayed rectifying potassium channel (IKto) (KCNIP2, KCND3), Acetylcholine-activated potassium channel (IKACh) (KCNJ5, KCNJ3)
3. Transport: Sodium [Extracellular Space] + Potassium [Cytosol] => Sodium [Cytosol] + Potassium [Extracellular Space]; transporter: Potassium/sodium hyperpolarization-activated cyclic nucleotide-gated channel 4 (HCN4)
4. Transport: 3 Sodium [Cytosol] + 2 Potassium [Extracellular Space] => 3 Sodium [Extracellular Space] + 2 Potassium [Cytosol]; transporter: Sodium/potassium ATPase (ATP1B2, ATP1A1, ATP1B1, FXYD2, ATP1A4, ATP1A2, ATP1B3, ATP1A3)
5. Transport: Sodium [Extracellular Space] => Sodium [Cytosol]; transporter: Voltage-gated sodium channel (INa) (SCN5A, SNTB1, SNTB2, SNTA1)
6. Transport: Calcium [Extracellular Space] => Calcium [Cytosol]; transporter: Voltage-gated T-type calcium channel (ICaT) (CACNA1G, CACNA1H), Voltage-depenent L-type calcium channel (CACNA2D2, CACNB1, CACNA1C)
7. Transport: Calcium [Cytosol] => Calcium [sarcoplasmic reticulum]; transporter: Ryanodine receptor 2 (RYR2)
8. Adenosine triphosphate [Cardiomyocyte, Cytosol] + Water [Cardiomyocyte, Cytosol] + Calcium [Cardiomyocyte, Cytosol] => Adenosine diphosphate [Cardiomyocyte, Cytosol] + Phosphate [Cardiomyocyte, Cytosol] + Calcium [Cardiomyocyte, sarcoplasmic reticulum]; catalysed by Sarcoplasmic/endoplasmic reticulum calcium ATPase 2 (ATP2A2) in sarcoplasmic reticulum; EC 3.6.3.8
9. Troponin + Calcium => Calcium_Troponin; in Cytoplasm

Regulation:
Activation (+): cAMP-dependent protein kinase catalytic subunit alpha (PRKACA) [Cytosol]; cAMP-dependent protein kinase type I-alpha regulatory subunit (PRKAR1A) [Cytosol]; G-protein signalling cascade; Beta-1 adrenergic receptor (ADRB1) [Cell Membrane]
Activation (+): cAMP-dependent protein kinase catalytic subunit alpha (PRKACA) [Cytosol]; cAMP-dependent protein kinase catalytic subunit alpha activates Voltage-depenent L-type calcium channel; Voltage-depenent L-type calcium channel (CACNA2D2, CACNA1C, CACNB1) [Cell Membrane]
Activation (+): cAMP-dependent protein kinase catalytic subunit alpha (PRKACA) [Cytosol]; cAMP-dependent protein kinase catalytic subunit alpha activates Ryanodine receptor 2; Ryanodine receptor 2 (RYR2) [sarcoplasmic reticulum]
Activation (+): Calcium [Cytosol]; Calcium activates Ryanodine receptor 2; Ryanodine receptor 2 (RYR2) [sarcoplasmic reticulum]
Activation (+): G-protein signalling cascade; Muscarinic acetylcholine receptor M2 (CHRM2) [Cell Membrane]; Acetylcholine-activated potassium channel (IKACh) (KCNJ5, KCNJ3)
Inhibition (-): Cardiac phospholamban inhibits Sarcoplasmic/endoplasmic reticulum calcium ATPase 2; Sarcoplasmic/endoplasmic reticulum calcium ATPase 2 (ATP2A2); Cardiac phospholamban (PLN) [sarcoplasmic reticulum]
[Calcium:Troponin] activates (+) Tropomyosin (TPM1, TPM2)
Inhibition (-): Practolol Inhibition of Beta-1 adrenergic receptor; Practolol; Beta-1 adrenergic receptor (ADRB1)

Linked pathways:
Muscle Contraction via Tropomyosin; G-protein signalling cascade; Cardiac phospholamban inhibits Sarcoplasmic/endoplasmic reticulum calcium ATPase 2; cAMP-dependent protein kinase catalytic subunit alpha activates Voltage-depenent L-type calcium channel; cAMP-dependent protein kinase catalytic subunit alpha activates Ryanodine receptor 2; Calcium activates Ryanodine receptor 2; Practolol Inhibition of Beta-1 adrenergic receptor

Proteins:
Sodium/potassium-transporting ATPase subunit alpha-3 (ATP1A3, P13637); Ryanodine receptor 2 (RYR2, Q92736); ATP-binding cassette sub-family C member 8 (ABCC8, Q09428); Sodium channel protein type 5 subunit alpha (SCN5A, Q14524); ATPase, (Na+)/K+ transporting, beta 4 polypeptide (B7ZKV8); Sodium/potassium-transporting ATPase subunit gamma (FXYD2, P54710); Beta-1-syntrophin (SNTB1, Q13884); Troponin; ATP-binding cassette sub-family C member 9 (ABCC9, O60706); Sodium/potassium-transporting ATPase subunit beta-3 (ATP1B3, P54709); Potassium voltage-gated channel subfamily A member 5 (KCNA5, P22460); Disks large homolog 1 (DLG1, Q12959); Sarcoplasmic/endoplasmic reticulum calcium ATPase 2 (ATP2A2, P16615); Sodium/calcium exchanger 1 (SLC8A1, P32418); Inward rectifier potassium channel 2 (KCNJ2, P63252); Muscarinic acetylcholine receptor M2 (CHRM2, P08172); cAMP-dependent protein kinase catalytic subunit alpha (PRKACA, P17612); Sodium/potassium-transporting ATPase subunit beta-1 (ATP1B1, P05026); Sodium/potassium-transporting ATPase subunit beta-2 (ATP1B2, P14415); Voltage-dependent L-type calcium channel subunit alpha-1C (CACNA1C, Q13936); Potassium voltage-gated channel subfamily H member 2 (KCNH2, Q12809); Beta-2-syntrophin (SNTB2, Q13425); Alpha-1-syntrophin (SNTA1, Q13424); Potassium voltage-gated channel subfamily KQT member 1 (KCNQ1, P51787); Sodium/potassium-transporting ATPase subunit alpha-4 (ATP1A4, Q13733); Cardiac phospholamban (PLN, P26678); Potassium/sodium hyperpolarization-activated cyclic nucleotide-gated channel 4 (HCN4, Q9Y3Q4); Sodium/potassium-transporting ATPase subunit alpha-1 (ATP1A1, P05023); Voltage-dependent calcium channel subunit alpha-2/delta-2 (CACNA2D2, Q9NY47); Voltage-dependent T-type calcium channel subunit alpha-1G (CACNA1G, O43497); ATP-sensitive inward rectifier potassium channel 11 (KCNJ11, Q14654); Voltage-dependent T-type calcium channel subunit alpha-1H (CACNA1H, O95180); Voltage-dependent L-type calcium channel subunit beta-1 (CACNB1, Q02641); Beta-1 adrenergic receptor (ADRB1, P08588); cAMP-dependent protein kinase type I-alpha regulatory subunit (PRKAR1A, P10644); Potassium voltage-gated channel subfamily E member 1 (KCNE1, P15382); Kv channel-interacting protein 2 (KCNIP2, Q9NS61); Potassium voltage-gated channel subfamily E member 2 (KCNE2, Q9Y6J6); G protein-activated inward rectifier potassium channel 1 (KCNJ3, P48549); G protein-activated inward rectifier potassium channel 4 (KCNJ5, P48544); Inward rectifier potassium channel 4 (KCNJ4, P48050); Potassium voltage-gated channel subfamily D member 3 (KCND3, Q9UK17); Potassium channel subfamily K member 1 (KCNK1, O00180); Sodium/potassium-transporting ATPase subunit alpha-2 (ATP1A2, P50993); ATP-sensitive inward rectifier potassium channel 8 (KCNJ8, Q15842); Putative Dol-P-Glc:Glc(2)Man(9)GlcNAc(2)-PP-Dol alpha-1,2-glucosyltransferase (ALG10B, Q5I7T1); Tropomyosin beta chain (TPM2, P07951); Tropomyosin alpha-1 chain (TPM1, P09493)

Metabolites:
Adenosine diphosphate; Adenosine triphosphate; Calcium; Phosphate; Potassium; Practolol; Sodium; Water

References:
PMID 6524278, PMID 30388, PMID 2825170, PMID 10477438, PMID 15164054, PMID 2430951, PMID 7536695, PMID 14702039, PMID 12953268, PMID 12539047, PMID 15174025

Pathway: Practolol Action Pathway (SMP0000669, PW000646)